# CHEBI:33699+FAU+RPL10+RPL10A+RPL10L+RPL11+RPL12+RPL13+RPL13A+RPL14+RPL15+RPL17+RPL18+RPL18A+RPL19+RPL21+RPL22+RPL22L1+RPL23+RPL23A+RPL24+RPL26+RPL26L1+RPL27+RPL27A+RPL28+RPL29+RPL3+RPL30+RPL31+RPL32+RPL34+RPL35+RPL35A+RPL36+RPL36A+RPL36AL+RPL37+RPL37A+RPL38+RPL39+RPL39L+RPL3L+RPL4+RPL41+RPL5+RPL6+RPL7+RPL7A+RPL8+RPL9P7+RPLP0+RPLP1+RPLP2+RPS10+RPS11+RPS12+RPS13+RPS14+RPS15+RPS15A+RPS16+RPS17+RPS18+RPS19+RPS2+RPS20+RPS21+RPS23+RPS24+RPS25+RPS26+RPS27+RPS27A+RPS27L+RPS28+RPS29+RPS3+RPS3A+RPS4X+RPS4Y1+RPS4Y2+RPS5+RPS6+RPS7+RPS8+RPS9+RPSA+UBA52
Organism: Homo sapiens
Identifier: complex of CHEBI:33699_P05386_P05387_P05388_P08708_P08865_P15880_P18077_P18124_P18621_P22090_P23396_P25398_P26373_P27635_P30050_P32969_P35268_P36578_P39019_P39023_P40429_P42677_P42766_P46776_P46777_P46778_P46779_P46781_P46782_P46783_P47914_P49207_P50914_P60866_P61247_P61254_P61313_P61353_P61513_P61927_P62081_P62241_P62244_P62249_P62263_P62266_P62269_P62273_P62277_P62280_P62424_P62701_P62750_P62753_P62829_P62841_P62847_P62851_P62854_P62857_P62861_P62888_P62891_P62899_P62906_P62910_P62913_P62917_P62945_P62979_P62987_P63173_P63220_P83731_P83881_P84098_Q02543_Q02878_Q07020_Q6P5R6_Q71UM5_Q8TD47_Q92901_Q969Q0_Q96EH5_Q96L21_Q9UNX3_Q9Y3U8

Regulation collected from pathway and interaction resources:
- ABCE1 (ATP-binding cassette sub-family E member 1) inhibits CHEBI:33699+FAU+RPL10+RPL10A+RPL10L+RPL11+RPL12+RPL13+RPL13A+RPL14+RPL15+RPL17+RPL18+RPL18A+RPL19+RPL21+RPL22+RPL22L1+RPL23+RPL23A+RPL24+RPL26+RPL26L1+RPL27+RPL27A+RPL28+RPL29+RPL3+RPL30+RPL31+RPL32+RPL34+RPL35+RPL35A+RPL36+RPL36A+RPL36AL+RPL37+RPL37A+RPL38+RPL39+RPL39L+RPL3L+RPL4+RPL41+RPL5+RPL6+RPL7+RPL7A+RPL8+RPL9P7+RPLP0+RPLP1+RPLP2+RPS10+RPS11+RPS12+RPS13+RPS14+RPS15+RPS15A+RPS16+RPS17+RPS18+RPS19+RPS2+RPS20+RPS21+RPS23+RPS24+RPS25+RPS26+RPS27+RPS27A+RPS27L+RPS28+RPS29+RPS3+RPS3A+RPS4X+RPS4Y1+RPS4Y2+RPS5+RPS6+RPS7+RPS8+RPS9+RPSA+UBA52 [SIGNOR; PMID 28368393]
- CHEBI:15996+CHEBI:2651+EEF1A1 complex activates CHEBI:33699+FAU+RPL10+RPL10A+RPL10L+RPL11+RPL12+RPL13+RPL13A+RPL14+RPL15+RPL17+RPL18+RPL18A+RPL19+RPL21+RPL22+RPL22L1+RPL23+RPL23A+RPL24+RPL26+RPL26L1+RPL27+RPL27A+RPL28+RPL29+RPL3+RPL30+RPL31+RPL32+RPL34+RPL35+RPL35A+RPL36+RPL36A+RPL36AL+RPL37+RPL37A+RPL38+RPL39+RPL39L+RPL3L+RPL4+RPL41+RPL5+RPL6+RPL7+RPL7A+RPL8+RPL9P7+RPLP0+RPLP1+RPLP2+RPS10+RPS11+RPS12+RPS13+RPS14+RPS15+RPS15A+RPS16+RPS17+RPS18+RPS19+RPS2+RPS20+RPS21+RPS23+RPS24+RPS25+RPS26+RPS27+RPS27A+RPS27L+RPS28+RPS29+RPS3+RPS3A+RPS4X+RPS4Y1+RPS4Y2+RPS5+RPS6+RPS7+RPS8+RPS9+RPSA+UBA52 [SIGNOR; PMID 20025795]
- CHEBI:15996+ETF1+GSPT1 complex inhibits CHEBI:33699+FAU+RPL10+RPL10A+RPL10L+RPL11+RPL12+RPL13+RPL13A+RPL14+RPL15+RPL17+RPL18+RPL18A+RPL19+RPL21+RPL22+RPL22L1+RPL23+RPL23A+RPL24+RPL26+RPL26L1+RPL27+RPL27A+RPL28+RPL29+RPL3+RPL30+RPL31+RPL32+RPL34+RPL35+RPL35A+RPL36+RPL36A+RPL36AL+RPL37+RPL37A+RPL38+RPL39+RPL39L+RPL3L+RPL4+RPL41+RPL5+RPL6+RPL7+RPL7A+RPL8+RPL9P7+RPLP0+RPLP1+RPLP2+RPS10+RPS11+RPS12+RPS13+RPS14+RPS15+RPS15A+RPS16+RPS17+RPS18+RPS19+RPS2+RPS20+RPS21+RPS23+RPS24+RPS25+RPS26+RPS27+RPS27A+RPS27L+RPS28+RPS29+RPS3+RPS3A+RPS4X+RPS4Y1+RPS4Y2+RPS5+RPS6+RPS7+RPS8+RPS9+RPSA+UBA52 [SIGNOR; PMID 28368393]
- EEF2 (Elongation factor 2) activates CHEBI:33699+FAU+RPL10+RPL10A+RPL10L+RPL11+RPL12+RPL13+RPL13A+RPL14+RPL15+RPL17+RPL18+RPL18A+RPL19+RPL21+RPL22+RPL22L1+RPL23+RPL23A+RPL24+RPL26+RPL26L1+RPL27+RPL27A+RPL28+RPL29+RPL3+RPL30+RPL31+RPL32+RPL34+RPL35+RPL35A+RPL36+RPL36A+RPL36AL+RPL37+RPL37A+RPL38+RPL39+RPL39L+RPL3L+RPL4+RPL41+RPL5+RPL6+RPL7+RPL7A+RPL8+RPL9P7+RPLP0+RPLP1+RPLP2+RPS10+RPS11+RPS12+RPS13+RPS14+RPS15+RPS15A+RPS16+RPS17+RPS18+RPS19+RPS2+RPS20+RPS21+RPS23+RPS24+RPS25+RPS26+RPS27+RPS27A+RPS27L+RPS28+RPS29+RPS3+RPS3A+RPS4X+RPS4Y1+RPS4Y2+RPS5+RPS6+RPS7+RPS8+RPS9+RPSA+UBA52 [SIGNOR; PMID 14709557]